Curated chemical-gene interactions, Comparative Toxicogenomics Database
Organism: Homo sapiens

The compound results in increased expression of mRNA:
- ADH1A, ADH5, ANK2, ANK3, ASAH1, ASB1, ASB9, CDH1, CFLAR, CLDN10, CLDN18, CRADD, CXCL12, CXCL6, CXCL9, CXCR4, CYP2C9, CYP3A43, DLX2, DLX4, FAIM2, FAS, FOXA1, GATA6, GBP1, GJA9, GSTM2, GSTM5, HOXA7, HOXB6, HOXC10, IFNA14, IFNA16, IFNA17, IFNA5, IRF8, IVL, KRT18, KRT19, KRT2, LHX3, MEIS2, MEOX1, MNX1, MSH5, MUC5AC, NOS1, OLR1, PCDHGC3, PLSCR1, PLSCR3, PLSCR4, RAD51D, RARB, RARRES1, SIX6, SREBF1, TGM2, TGM4, TNFRSF9, TNFSF10, TXNDC9, XRCC3 (PMID 17034753)
- BCO1, CYP26A1 (PMID 16186334)
- BAX (PMID 15949688)

The compound results in decreased expression of mRNA:
- ALDH3B1, ALDH4A1, BAG3, BAG4, BAG5, BAX, COL1A1, COL4A1, COL4A2, CTSB, ERCC2, GSTK1, GSTM4, GSTZ1, IRX4, ITGB1, ITGB4, KRT8, RAD51AP1, RARA, SOD1 (PMID 17034753)

The compound results in decreased expression of protein:
- BCL2, CAV1, CCND1 (PMID 26733226)

The compound affects the expression of mRNA:
- KRT7, MCL1, SPTLC2 (PMID 17034753)

The compound results in decreased phosphorylation of protein:
- AKT1, RELA (PMID 26733226)

The compound results in increased expression of protein:
- BAX (PMID 15949688)
- CDH1 (PMID 26733226)

The compound results in increased activity of protein:
- CASP3 (PMID 26733226)
- NR1I2 (PMID 15949683)

The compound results in increased phosphorylation of protein:
- MAPK1, MAPK3 (PMID 16206275)

The compound metabolite results in increased activity of protein:
- CASP3 (PMID 17618090)

Interactions in context:
- the compound results in increased expression of and results in increased activity of BCO1 protein (PMID 16186334)
- alpha-Tocopherol promotes the reaction [the compound metabolite results in decreased activity of CASP3 protein] (PMID 17618090)
- the compound promotes the reaction [Tetradecanoylphorbol Acetate results in increased secretion of CXCL8 protein] (PMID 19135038)
- the compound promotes the reaction [Benzo(a)pyrene results in increased expression of CYP1A2 protein] (PMID 16970932)
- Quercetin inhibits the reaction [the compound promotes the reaction [Benzo(a)pyrene results in increased expression of CYP1A2 protein]] (PMID 16970932)
- the compound promotes the reaction [[RXRA protein binds to NR1I2 protein] which results in increased expression of CYP3A4 mRNA] (PMID 16632523)
- the compound inhibits the reaction [Estradiol results in increased activity of ESR1 protein] (PMID 17051425)
- the compound inhibits the reaction [Genistein results in increased activity of ESR1 protein] (PMID 17051425)
- the compound inhibits the reaction [Paclitaxel results in increased expression of ESR1 mRNA] (PMID 19340624)
- the compound inhibits the reaction [Estradiol results in increased activity of ESR2 protein] (PMID 17051425)
- the compound inhibits the reaction [Genistein results in increased activity of ESR2 protein] (PMID 17051425)
- the compound promotes the reaction [Benzo(a)pyrene results in increased secretion of IL1B protein] (PMID 21447443)
- pyrazolanthrone inhibits the reaction [the compound promotes the reaction [Benzo(a)pyrene results in increased secretion of IL1B protein]] (PMID 21447443)
- Quercetin inhibits the reaction [the compound promotes the reaction [Benzo(a)pyrene results in increased secretion of IL1B protein]] (PMID 21447443)
- MBL2 gene polymorphism affects the susceptibility to [Vitamin A co-treated with the compound] (PMID 16960176)
- MGMT gene SNP affects the susceptibility to the compound (PMID 16014702)
- the compound results in decreased expression of and results in decreased secretion of RBP4 protein (PMID 22542753)
- SCARB1 protein results in increased transport of the compound (PMID 16177187)
- the compound affects the reaction [Tetradecanoylphorbol Acetate results in increased secretion of TNF protein] (PMID 19135038)
- the compound promotes the reaction [Benzo(a)pyrene results in increased secretion of TNF protein] (PMID 21447443)
- pyrazolanthrone inhibits the reaction [the compound promotes the reaction [Benzo(a)pyrene results in increased secretion of TNF protein]] (PMID 21447443)
- Quercetin affects the reaction [the compound affects the reaction [Tetradecanoylphorbol Acetate results in increased secretion of TNF protein]] (PMID 19135038)
- Quercetin inhibits the reaction [the compound promotes the reaction [Benzo(a)pyrene results in increased secretion of TNF protein]] (PMID 21447443)

Effects on cell and tissue processes:
- alpha-Tocopherol promotes the reaction [the compound metabolite results in increased apoptotic process], in Neutrophils (PMID 17618090)
- [Ascorbic Acid co-treated with Vitamin E co-treated with the compound] promotes the reaction [Paclitaxel promotes the reaction [Carboplatin results in increased apoptotic process]], in Lung, Cell Line, Tumor (PMID 12356783)
- [Ascorbic Acid co-treated with Vitamin E co-treated with the compound] results in increased apoptotic process, in Lung, Cell Line, Tumor (PMID 12356783)
- the compound metabolite results in increased apoptotic process, in Neutrophils (PMID 17618090)
- the compound results in increased apoptotic process, in Esophagus, Cell Line, Tumor (PMID 26733226)
- the compound inhibits the reaction [erastin results in increased cell death], in Fibroblasts, Cell Line, Tumor (PMID 17568748)
- the compound inhibits the reaction [erastin results in decreased cell growth], in Fibroblasts, Cell Line, Tumor (PMID 17568748)
- the compound results in decreased cell migration, in Esophagus, Cell Line, Tumor (PMID 26733226)
- the compound results in decreased cell population proliferation, in Esophagus, Cell Line, Tumor (PMID 26733226)
- the compound results in increased cell population proliferation, in Lung, Cell Line, Tumor (PMID 16206275)
- 1-aminobenzotriazole inhibits the reaction [the compound affects the reaction [Benzo(a)pyrene results in increased cellular response to DNA damage stimulus]], in Lung, Cell Line, Tumor (PMID 16970932)
- the compound affects the reaction [Benzo(a)pyrene results in increased cellular response to DNA damage stimulus], in Lung, Cell Line, Tumor (PMID 16970932)
- Quercetin inhibits the reaction [the compound affects the reaction [Benzo(a)pyrene results in increased cellular response to DNA damage stimulus]], in Lung, Cell Line, Tumor (PMID 16970932)
- the compound affects cholesterol metabolic process, in Serum (PMID 22421054)
- the compound inhibits the reaction [Smoke results in increased membrane lipid catabolic process] (PMID 10802218)
- the compound results in increased membrane lipid catabolic process, in Fibroblasts, Cells, Cultured (PMID 10772068)
- the compound results in increased negative regulation of mitotic cell cycle, in Esophagus, Cell Line, Tumor (PMID 26733226)
- the compound affects triglyceride metabolic process, in Serum (PMID 22421054)
- [Polyphenols deficiency results in decreased vitamin A metabolic process] which results in decreased abundance of the compound, in Plasma (PMID 12805248)

Compound: beta Carotene (MeSH D019207)
